NDUFA6-DT (Homo sapiens): relations recorded in Comparative Toxicogenomics Database

NDUFA6-DT is affected by Aflatoxin B2 alpha [PMID 30157460]; N,N-diethyl-m-toluamide [PMID 28991164]; aflatoxin B1 [PMID 30157460]; aristolochic acid A [PMID 33212167]; bisphenol A [PMID 27685785]; cisplatin [PMID 27392435]; fipronil [PMID 28991164].